Organism: Homo sapiens
Source: PhosphoSitePlus regulatory sites

Modified sites with a known effect (1):
- T166 phosphorylation: KHSGGSStPGGSGGS | domain CITED | process: transcription, induced | PMID 23082118

Protein: CITED2 (Cbp/p300 interacting transactivator with ED-rich tail 2)
Protein type: Apoptosis; Cell cycle regulation; Motility/polarity/chemotaxis; Nuclear receptor co-regulator; Transcription, coactivator/corepressor
UniProt: Q99967
